Relations of Homo sapiens vanillylmandelate in Recon X, through Pathway Commons
These relations were computed from reaction records, so a cited paper may support only one of the underlying steps.

vanillylmandelate is produced from 3-methoxy-4-hydroxyphenylglycolaldehyde [PMID 17379813, 18621017].
vanillylmandelate is used to produce 3-methoxy-4-hydroxyphenylglycolaldehyde [PMID 17379813, 18621017].